orcinol,NADH:oxygen oxidoreductase (2-hydroxylating)
KEGG reaction R02830

## Equation
Orcinol + Oxygen + NADH + H+ <=> 2,3,5-Trihydroxytoluene + NAD+ + H2O

## Compounds
* H2O (C00001, H2O)
* NAD+ (C00003, C21H28N7O14P2)
* NADH (C00004, C21H29N7O14P2)
* Oxygen (C00007, O2)
* H+ (C00080, H)
* Orcinol (C00727, C7H8O2)
* 2,3,5-Trihydroxytoluene (C03338, C7H8O3)

## Substrate-product pairs
* NAD+ / NADH (RC00001)
* Orcinol / 2,3,5-Trihydroxytoluene (RC00236)

## Enzymes
* orcinol 2-monooxygenase (EC 1.14.13.6)

## Cross-references
* RHEA: 19604
